MetaCyc pathway class: Cyclitol Biosynthesis

ModelSEED biochemistry holds 57 reactions in this class.

Broader classes: Sugar Alcohol Biosynthesis; Sugar Derivative Biosynthesis; Secondary Metabolite Biosynthesis

Narrower classes: Phytate Biosynthesis; Pinitol Biosynthesis

Pathways whose reactions all fall in this class (21):
- 1D-myo-inositol hexakisphosphate biosynthesis I (from Ins(1,4,5)P3) (5 reactions)
- 1D-myo-inositol hexakisphosphate biosynthesis II (mammalian) (5 reactions)
- 1D-myo-inositol hexakisphosphate biosynthesis III (Spirodela polyrrhiza) (8 reactions)
- 1D-myo-inositol hexakisphosphate biosynthesis IV (Dictyostelium) (8 reactions)
- 1D-myo-inositol hexakisphosphate biosynthesis V (from Ins(1,3,4)P3) (5 reactions)
- 3-phosphoinositide biosynthesis (9 reactions)
- D-myo-inositol (1,3,4)-trisphosphate biosynthesis (3 reactions)
- D-myo-inositol (1,4,5)-trisphosphate biosynthesis (6 reactions)
- D-myo-inositol (1,4,5)-trisphosphate degradation (3 reactions)
- D-myo-inositol (1,4,5,6)-tetrakisphosphate biosynthesis (4 reactions)
- D-myo-inositol (3,4,5,6)-tetrakisphosphate biosynthesis (4 reactions)
- D-myo-inositol-5-phosphate metabolism (4 reactions)
- galactosylcyclitol biosynthesis (4 reactions)
- inositol diphosphates biosynthesis (9 reactions)
- myo-inositol biosynthesis (3 reactions)
- phosphatidylinositol biosynthesis II (eukaryotes) (2 reactions)
- pinitol biosynthesis I (3 reactions)
- pinitol biosynthesis II (4 reactions)
- superpathway of 1D-myo-inositol hexakisphosphate biosynthesis (plants) (8 reactions)
- superpathway of D-myo-inositol (1,4,5)-trisphosphate metabolism (6 reactions)
- superpathway of inositol phosphate compounds (31 reactions)